Kinetic measurements of one enzymatic reaction
Bos taurus: prostaglandin-F synthase (EC 1.1.1.188), AKR1C3 (P52897). Source: Purification and characterization of prostaglandin F synthase from bovine liver (PMID 1605628).
  forward direction; tissue liver; concentration(Ubiquinone-10) 0 to 5e-05 M, concentration(NADPH) 0.0005 M, Vmax 5.333e-07 mol s^-1 g^-1
Rattus norvegicus: With a quinone or similar compound as acceptor (EC 1.6.5). Source: Characterization of NAD(P)H-dependent ubiquinone reductase activities in rat liver microsomes (PMID 8443209).
  forward direction; tissue liver; cofactor Mg2+; rate law Michaelis-Menten; pH 7.5, 37 °C; Km(NADPH) 1.9e-05 M, concentration(unknown compound) 1 mg/ml, concentration(Ubiquinone-10) 3e-06 to 3e-05 M, Vmax 3.5e-08 mol s^-1 g^-1, concentration(Mg2+) 0.01 M, concentration(NADPH) 2.8e-05 to 0.000125 M
  forward direction; tissue liver; cofactor Mg2+; rate law Michaelis-Menten; pH 7.5, 37 °C; concentration(Ubiquinone-10) 5.7e-06 to 5e-05 M, concentration(unknown compound) 1 mg/ml, Km(Ubiquinone-10) 2.3e-05 M, concentration(NADPH) 0.0015 M, concentration(Mg2+) 0.01 M

Reaction: H+ + NADPH + Ubiquinone-10 <-> NADP+ + Ubiquinol (SABIO-RK)
MetaNetX Reaction: MNXR144303